# flagellar basal-body rod protein FlgB
KEGG ortholog K02387
Symbol: flgB

## Pathways
- Flagellar assembly (map02040)

## Functional classification
- KEGG Orthology (KO) > Brite Hierarchies > Protein families: signaling and cellular processes > Bacterial motility proteins
- Bacterial motility proteins > Flagellar system > Flagellar assembly proteins > Rod and hook

## Genes in model organisms
- Escherichia coli K-12 MG1655: flgB
- Bacillus subtilis subsp. subtilis 168: flgB
- Pseudomonas aeruginosa PAO1: flgB

## Cross-references
- COG: COG1815

## References
- Elhadad D et al. Flagellin Is Required for Host Cell Invasion and Normal Salmonella Pathogenicity Island 1 Expression by Salmonella enterica Serovar Paratyphi A. Infect Immun 83:3355-68 (2015) doi:10.1128/IAI.00468-15
